Pathway figure: Reaction network of the central metabolic pathway of bacteria (Escherichia coli)
Paper: A structural approach to understanding enzymatic regulation of chemical reaction networks. Atsushi Mochizuki. Biochem J. 2022 Jun 17;479(11):1265-1283. PMC9246345, F1

Caption: Includes 28 chemicals and 46 chemical reactions. Arrows indicate changes in substances due to chemical reactions. The numbers attached to the arrows indicate the chemical reaction, and the character strings at both ends of the arrow indicate the metabolites. The colors correspond to . ([], modified from []).
